MNXR151880: isoflavone 2'-hydroxylase

Reaction: 2'-hydroxygenistein (MNXM101549) + an oxidized flavin (MNXM729100) + H2O (WATER) = genistein (MNXM1476) + a reduced flavin (MNXM728238) + O2 (MNXM735438)
Not balanced or not checked.
EC numbers: 1.14.14.90 (isoflavone 2'-hydroxylase)

The same reaction in each source database:
- MetaCyc RXN-7141: genistein + a reduced [NADPH-hemoprotein reductase] + dioxygen => 2'-hydroxygenistein + an oxidized [NADPH-hemoprotein reductase] + H2O
